Candidate Homo sapiens genes, from OCR of the figure and alias matching: PPARA, CYP2E1, CYP7A1, ABCG5, FAS, TG

Caption: Schematic illustration of mechanism of TSG on improving NAFLD. TSG could not only improve bile acid metabolism abnormalities caused by NAFLD through the PCT signaling pathway and intestinal flora but also inhibit fat production, inflammation, and oxidative stress pathways, while promoting the β-oxidation of fatty acids.
Paper: A Candidate Drug for Nonalcoholic Fatty Liver Disease: A Review of Pharmacological Activities of Polygoni Multiflori Radix. Mengting Zhou, et al. Biomed Res Int. 2020;2020:5462063. PMC7193283, Figure 3
Pathway figure: Mechanism of TSG on improving NAFLD
